Pathway figure: Phospholipid synthesis cascade
Paper: A Signal Transduction Pathway Model Prototype I: From Agonist to Cellular Endpoint. Thomas J. Lukas. Biophys J. 2004 Sep;87(3):1406-1416. PMC1304549, F3

Caption: Phospholipid synthesis cascade. In the model, the phosphatidylinositol (PI) and phosphatidyl 4-phosphate (PIP) are fixed. The PLC substrate, phosphatidylinositol 4,5-bisphosphate (PIP2) is synthesized at a combined basal and stimulated rate from PIP. (See Eqs. 6–7).
